4-hydroxybenzoyl-CoA(4-) (Homo sapiens): relations recorded in HumanCyc
The pairs below are inferred automatically from reactions and complexes. Any citations are for those, not for the pair itself.

4-hydroxybenzoyl-CoA(4-) is used to produce coenzyme A(4-).
4-hydroxybenzoyl-CoA(4-) reacts with acetyl-CoA(4-).